Reaction: a fibrin + Fibrinopeptide B + ADSGEGDFXAEGGGVR* = Fibrinogen
Not balanced or not checked.

The same reaction in each source database:
- ModelSEED: Fibrinogen = Fibrin + Fibrinopeptide-A + Fibrinopeptide-B

Names: thrombofort; 3.4.21.5-RXN.c; E thrombin; activated blood-coagulation factor II; beta-thrombin; blood-coagulation factor IIa; factor IIa; fibrinogenase; gamma-thrombin; thrombase; thrombin; thrombin-C; topical; tropostasin
EC numbers: 3.4.21.5 (thrombin)
Source identifiers: ModelSEED rxn18098
MetaNetX MNXR174449
